ZNF80 (zinc finger protein 80)
Homo sapiens, CollecTRI2

Regulator class: DNA-binding transcription factor
Content: signed links from curated resources and from text mining of abstracts (ExTRI2); counts in brackets are statements of an increase or a decrease

Targets with no sign in the literature, given a positive sign by the database's default rules (3):
- VHL (von Hippel-Lindau tumor suppressor): ExTRI2; PMID 15608663
- PLN (phospholamban): ExTRI2; PMID 27688314
- CYP1A1 (cytochrome P450 family 1 subfamily A member 1): ExTRI2; PMID 17086697
